pathway: Citrate cycle (TCA cycle)

ModelSEED model template for fungi. Each reaction is followed by the functional roles that bring it into a model.

NAD + Isocitrate => NADH + CO2 + 2-Oxoglutarate (rxn00505; conditional)
  requires: Isocitrate dehydrogenase [NAD] subunit II, mitochondrial precursor (EC 1.1.1.41) OR Isocitrate dehydrogenase [NAD] (EC 1.1.1.41) OR Isocitrate dehydrogenase [NAD] subunit I, mitochondrial precursor (EC 1.1.1.41) OR Isocitrate dehydrogenase 3 subunit gamma, mitochondrial precursor (EC 1.1.1.41) OR Isocitrate dehydrogenase 3 subunit alpha, mitochondrial precursor (EC 1.1.1.41) OR Isocitrate dehydrogenase 3 subunit beta, mitochondrial precursor (EC 1.1.1.41) OR isocitrate---homoisocitrate dehydrogenase (EC 1.1.1.286) OR isocitrate dehydrogenase (NAD+) (EC 1.1.1.41)
2-Oxoglutarate + TPP + H+ => CO2 + 3-Carboxy-1-hydroxypropyl-ThPP (rxn00441; conditional)
  requires: 2-oxoglutarate dehydrogenase E1 component (EC 1.2.4.2)
Lipoamide + 3-Carboxy-1-hydroxypropyl-ThPP <=> TPP + S-Succinyldihydrolipoamide (rxn02376; conditional)
  requires: 2-oxoglutarate dehydrogenase E1 component (EC 1.2.4.2)
Succinyl-CoA + Dihydrolipoamide <=> CoA + S-Succinyldihydrolipoamide (rxn01872; conditional)
  requires: Dihydrolipoamide succinyltransferase component (E2) of 2-oxoglutarate dehydrogenase complex (EC 2.3.1.61)
CoA + Succinate + ITP <=> Phosphate + Succinyl-CoA + IDP (rxn00520; conditional)
  requires: Succinyl-CoA ligase [GDP-forming] beta chain (EC 6.2.1.4)
NADP + Isocitrate <=> NADPH + H+ + Oxalosuccinate (rxn01387; conditional)
  requires: Isocitrate dehydrogenase [NADP] (EC 1.1.1.42) OR isocitrate dehydrogenase (NADP+) (EC 1.1.1.42)
H+ + Oxalosuccinate => CO2 + 2-Oxoglutarate (rxn00199; conditional)
  requires: Isocitrate dehydrogenase [NADP] (EC 1.1.1.42) OR isocitrate dehydrogenase (NADP+) (EC 1.1.1.42)